Curated chemical-gene interactions, Comparative Toxicogenomics Database
Organism: Bos taurus

Interactions in context:
- the compound inhibits the reaction [ABCG2 protein results in increased transport of bisbenzimide ethoxide trihydrochloride] (PMID 24389113)

Effects on cell and tissue processes:
- the compound inhibits the reaction [ABCG2 protein affects positive regulation of transport], in Madin Darby Canine Kidney Cells (PMID 24389113)

Compound: triclabendazole sulfoxide (MeSH C085104)
